Regulator: DOCK6
Type: protein
Organism: Homo sapiens
Identifier: Q96HP0
Protein name: Dedicator of cytokinesis protein 6

Targets:
- DOCK6 up-regulates the activity of CDC42 as a guanine nucleotide exchange factor. PMID 23462102
- DOCK6 up-regulates the activity of RAC1 as a guanine nucleotide exchange factor. PMID 23462102